Reaction: H2O + NADP+ <-> Phosphate + NAD+ (SABIO-RK)

Archaeoglobus fulgidus: nocturnin (EC 3.1.3.108), suhB (O30298). Source: NADP(H) phosphatase activities of archaeal inositol monophosphatase and eubacterial 3'-phosphoadenosine 5'-phosphate phosphatase (PMID 17616624).
  NADP+ + H2O => NAD+ + Phosphate; rate law Michaelis-Menten; recombinant; pH 8.5, 85 °C; kcat 26.3 ± 0.5 s^-1, kcat/Km(NADP+) 1.88e+05 ± 5.4e+04 M^-1 s^-1, Km(NADP+) 0.00014 ± 4e-05 M
  NADP+ + H2O => NAD+ + Phosphate; inhibited by LiCl
Arthrobacter sp.: Phosphoric monoester hydrolases (EC 3.1.3), P83575. Source: Cytosolic NADP phosphatases I and II from Arthrobacter sp. strain KM: implication in regulation of NAD+/NADP+ balance (PMID 15162392).
  H2O + NADP+ => NAD+ + Phosphate; pH 8, 30 °C; concentration(NADP+) 0.005 M, Km(NADP+) 0.00083 M
Arthrobacter sp.: Phosphoric monoester hydrolases (EC 3.1.3), P83576. Source: Cytosolic NADP phosphatases I and II from Arthrobacter sp. strain KM: implication in regulation of NAD+/NADP+ balance (PMID 15162392).
  H2O + NADP+ => NAD+ + Phosphate; pH 8, 30 °C; Km(NADP+) 0.00111 M, concentration(NADP+) 0.005 M
Escherichia coli: Phosphoric monoester hydrolases (EC 3.1.3), cca (P06961). Source: The HD domain of the Escherichia coli tRNA nucleotidyltransferase has 2',3'-cyclic phosphodiesterase, 2'-nucleotidase, and phosphatase activities (PMID 15210699).
  NADP+ + H2O => NAD+ + Phosphate; activated by Ni2+; rate law Michaelis-Menten; recombinant; pH 7.5, 37 °C; kcat/Km(NADP+) 9.93e+04 M^-1 s^-1, concentration(NADP+) 0.0001 to 0.01 M, Vmax 0.0002983 ± 1e-05 mol s^-1 g^-1, kcat 14.9 ± 0.5 s^-1, Km(NADP+) 0.00015 ± 2e-05 M, concentration(Ni2+) 0.0006 M
Escherichia coli: nocturnin (EC 3.1.3.108), cysQ (P22255). Source: NADP(H) phosphatase activities of archaeal inositol monophosphatase and eubacterial 3'-phosphoadenosine 5'-phosphate phosphatase (PMID 17616624).
  H2O + NADP+ => NAD+ + Phosphate; rate law Michaelis-Menten; recombinant; pH 8, 37 °C; kcat 0.7 ± 0.09 s^-1, Km(NADP+) 0.0027 ± 0.00053 M, kcat/Km(NADP+) 270 ± 60 M^-1 s^-1
  H2O + NADP+ => Phosphate + NAD+; inhibited by LiCl
Homo sapiens: alkaline phosphatase (EC 3.1.3.1). Source: Partial purification and some properties of human liver alkaline phosphatase (PMID 945751).
  NADP+ + H2O => Phosphate + NAD+; tissue liver; pH 10, 37 °C; Km(NADP+) 0.0011 M, specific enz. activity 0.00026 mol s^-1 g^-1
  NADP+ + H2O => Phosphate + NAD+; tissue liver; pH 8.5, 37 °C; Km(NADP+) 4.7e-05 M, specific enz. activity 6.833e-05 mol s^-1 g^-1
Methanocaldococcus jannaschii: Phosphoric monoester hydrolases (EC 3.1.3), MJ0917 (Q58327). Source: MJ0917 in archaeon Methanococcus jannaschii is a novel NADP phosphatase/NAD kinase (PMID 16192277).
  H2O + NADP+ => NAD+ + Phosphate; cofactor Mg2+; rate law Hill Cooperativity; recombinant; pH 8.5, 85 °C; S_half(NADP+) 0.00018 ± 2e-05 M, concentration(NADP+) 0 to 0.001 M, concentration(Mg2+) 0.02 M, kcat/S_half(NADP+) 5.063e+06 M^-1 s^-1, Hill coefficient(NADP+) 2.07 ± 0.22, Vmax 0.003533 ± 0.0002833 mol s^-1 g^-1, kcat 906 ± 71 s^-1
  NADP+ + H2O => NAD+ + Phosphate; inhibited by LiCl; cofactor Mg2+
Methanocaldococcus jannaschii: nocturnin (EC 3.1.3.108), suhB (Q57573). Source: NADP(H) phosphatase activities of archaeal inositol monophosphatase and eubacterial 3'-phosphoadenosine 5'-phosphate phosphatase (PMID 17616624).
  H2O + NADP+ => Phosphate + NAD+; rate law Michaelis-Menten; recombinant; pH 8.5, 85 °C; kcat 5 ± 0.2 s^-1, kcat/Km(NADP+) 9200 ± 800 M^-1 s^-1, Km(NADP+) 0.00054 ± 4e-05 M
  NADP+ + H2O => Phosphate + NAD+; inhibited by LiCl